Complex: Interferon lambda receptor-ligand complex, IFNL1 variant
Organism: Homo sapiens
Complex Portal accession: CPX-6011
Also called: Type III IFN receptor-ligand complex; Interferon lambda receptor-ligand complex; IFNLR complex; Type III interferon receptor-ligand complex
Assembly: Heterotrimer

Receptor-ligand complex whose formation is triggered in response to viral infection to engage downstream signalling pathways that activate anti-viral responses. Following complex assembly TYK2 (P29597) and/or members of the JAK family of tyrosine-protein kinases are activated by reciprocal transphosphorylation. Subsequently, they phosphorylate several tyrosine residues in the membrane-distal, intracellular domains of IFNLR1 and IL10RB, which, in turn, recruit further effector proteins that propagate downstream signalling.

Properties: There are three different types of IFNs (I–III). Type III IFNs (lambda) comprise IFNL1-4. IFNLR1 and IL10RB are present as monomers at the plasma membrane of unstimulated cells. Upon stimulus induction (e.g. viral infection), type III IFNs bind IFNLR1 and IL10RB triggering the formation of an active signalling complex.

Gene Ontology: cellular response to virus (GO:0098586); type III interferon receptor activity (GO:0034348); protein tyrosine kinase activity (GO:0004713); type III interferon signaling pathway (GO:0038196)

Components:
IL10RB (Interleukin-10 receptor subunit beta, UniProt Q08334), 1 copy
IFNL1 (Interferon lambda-1, UniProt Q8IU54), 1 copy
IFNLR1 (Interferon lambda receptor 1, UniProt Q8IU57), 1 copy

Evidence: biological system reconstruction evidence based on inference from background scientific knowledge used in manual assertion (ECO:0005547)
References: PMID 30936491